Kinetic measurements of one enzymatic reaction
Bacillus subtilis: maltose-6'-phosphate glucosidase (EC 3.2.1.122). Source: Mechanism of GlvA from Bacillus subtilis: a detailed kinetic analysis of a 6-phospho-alpha-glucosidase from glycoside hydrolase family 4 (PMID 17676871).
  forward direction; rate law Michaelis-Menten; pH 8.4, 37 °C; concentration(unknown compound) 6.5e-08 M, kcat/Km(2,5-Dinitrophenyl 6-phospho-beta-D-glucoside) 6300 M^-1 s^-1, concentration(Mn2+) 0.001 M, kcat 0.46 s^-1, concentration(NAD+) 0.0001 M, Km(2,5-Dinitrophenyl 6-phospho-beta-D-glucoside) 7.3e-05 M
Bacillus subtilis: maltose-6'-phosphate glucosidase (EC 3.2.1.122), glvA (P54716). Source: Mechanism of GlvA from Bacillus subtilis: a detailed kinetic analysis of a 6-phospho-alpha-glucosidase from glycoside hydrolase family 4 (PMID 17676871).
  forward direction; cofactor NAD+, Mn2+; rate law Michaelis-Menten; pH 7.5, 37 °C; kcat 0.25 s^-1, concentration(NAD+) 0.0001 M, concentration(Mn2+) 0.001 M, Km(2,5-Dinitrophenyl 6-phospho-beta-D-glucoside) 0.00013 M, concentration(unknown compound) 6.5e-08 M, kcat/Km(2,5-Dinitrophenyl 6-phospho-beta-D-glucoside) 2000 M^-1 s^-1

Reaction: H2O + 2,5-Dinitrophenyl 6-phospho-beta-D-glucoside <-> beta-D-Glucose 6-phosphate + 2,5-Dinitrophenol (SABIO-RK)